Pathway figure: Autoimmunity risk alleles: hotspots in B cell regulatory signaling pathways
Paper: Autoimmunity risk alleles: hotspots in B cell regulatory signaling pathways. John C. Cambier. J Clin Invest. 2013 May 1;123(5):1928-1931. PMC3635745, F1
Possible Homo sapiens genes, matched automatically to the figure's text: PTEN, CD19, CD81, CD79B, SYK, BTK, LYN, CSK, FYN, PTPN22, CD22, CD72, BANK1, BLK

Caption: Antigen aggregation of receptors composed of membrane Ig (mIg) and transducers CD79a and CD79b leads to tyrosine phosphorylation of CD79 immunoreceptor tyrosine-based activation motifs (ITAMs) (green) by Lyn/Fyn Src family tyrosine kinases. Participation of Src family kinases in this signaling pathway is negatively regulated by CSK-mediated phosphorylation of their C-terminal tyrosines. Phosphorylation of conserved ITAM motif tyrosines leads to recruitment of SH2 domain–containing effectors, including Syk, Lyn, and Fyn, and further activation of these effectors, initiating downstream pathways leading to cell activating (green arrows) and opposing regulatory signaling (red arrows). Among these proximally acting kinases, Lyn uniquely initiates both activating and regulatory circuitry by phosphorylation of immunoreceptor tyrosine-based inhibitory motifs (ITIMs) embedded in cytoplasmic tails of membrane proteins, including FCRLs, CD72, CD22, FcγRIIB, and other molecules. These phosphorylated motifs propagate inhibitory signals via activation of SHP and SHIP phosphatases. Lyn may also act through other intermediaries, e.g., monophosphorylated antigen receptor ITAMs, casein kinase 2, and components of the BLK/BANK1/InsP3 receptor complex on ER membranes, to trigger regulatory circuitry. Shown in red lettering are molecules in which certain allelic forms have been shown to increase risk of development of SLE.
